Target: GABRB1
Organism: Homo sapiens
Identifier: P18505
Protein name: Gamma-aminobutyric acid receptor subunit beta-1

Regulation collected from pathway and interaction resources:
- CAMK2A (Calcium/calmodulin-dependent protein kinase type II subunit alpha) acts on GABRB1 [phosphoELM; PMID 8027073]
- PRKCA (Protein kinase C alpha type) acts on GABRB1 [NetworKIN, phosphoELM; PMID 17570479]
- Signalling regulators without a cited paper, each acts on GABRB1: PRKACA [iPTMnet, phosphoELM]; PRKCB, PRKCD, PRKCE, PRKCG, PRKX, PRKY [phosphoELM]
- AR (Androgen receptor) regulates transcription of GABRB1 [HTRIdb; PMID 20610535]
- hsa-miR-384 targets the mRNA of GABRB1 [miRTarBase; PMID 35416273]
- Phosphorylation at Ser409 by CAMK2A [KEA; PMID 8027073]
- Phosphorylation at Ser434 by PRKCA [KEA, phosphoELM; PMID 17570479]; CAMK2A [KEA; PMID 8027073]; PRKACA [phosphoELM]; PRKX [phosphoELM]; PRKY [phosphoELM]; PRKCB [phosphoELM]; PRKCG [phosphoELM]; PRKCD [phosphoELM]; PRKCE [phosphoELM]

Intercellular roles and location: cell surface, extracellular, intracellular, ion channel, plasma membrane, receptor, transmembrane, transporter